Epidermolysis bullosa simplex
KEGG disease H00584
Category: Congenital malformation

Inherited epidermolysis bullosa is a diverse group of disorders that encompass dozens of clinically and genotypically distinct diseases. It is characterized by mechanically fragile skin that readily blister. The simplex forms of epidermolysis bullosa (EBS) demonstrate blister formation within the basal keratinocytes due to the mutations in the basal keratin genes, KRT5 and KRT14.

Genes
* (EBS1) KRT14 (keratin 14)
* (EBS2) KRT5 (keratin 5)
* (EBS3) DST (dystonin)
* (EBS4) EXPH5 (exophilin 5)
* (EBS5) PLEC1 (plectin)
* (EBS6) KLHL24 (kelch like family member 24)
* (EBS7) CD151 (CD151 molecule (Raph blood group))

Pathways
* Cytoskeleton in muscle cells (hsa04820)

Networks
* Cytoskeleton in muscle cells (nt06539)
* Cytoskeleton in neurons (nt06541)

Parent group
* Epidermolysis bullosa

Subgroups
* Epidermolysis bullosa, hemidesmosomal

Classification
* Human diseases in ICD-11 classification > 14 Diseases of the skin > Genetic and developmental disorders affecting the skin > Genetically-determined epidermolysis bullosa > EC30  Epidermolysis bullosa simplex
* Pathway-based classification of diseases > Cellular process > nt06539  Cytoskeleton in muscle cells
* Pathway-based classification of diseases > Cellular process > nt06541  Cytoskeleton in neurons

Cross-references
* ICD-11: EC30
* MeSH: D016110
* OMIM: 131760 131900 131800 601001 619555 619588 619594 619599 609352 131960 615425 615028 131950 226670 612138 616487 617294 609057

References
* Fine JD. Inherited epidermolysis bullosa: recent basic and clinical advances. Curr Opin Pediatr 22:453-8 (2010) doi:10.1097/MOP.0b013e32833bb74f
* Fine JD. Inherited epidermolysis bullosa: past, present, and future. Ann N Y Acad Sci 1194:213-22 (2010) doi:10.1111/j.1749-6632.2010.05463.x
* Vahidnezhad H et al. KRT5 and KRT14 Mutations in Epidermolysis Bullosa Simplex with Phenotypic Heterogeneity, and Evidence of Semidominant Inheritance in a Multiplex Family. J Invest Dermatol 136:1897-1901 (2016) PMID:27283507 [KRT14 KRT5]
* Sathishkumar D et al. The p.Glu477Lys Mutation in Keratin 5 Is Strongly Associated with Mortality in Generalized Severe Epidermolysis Bullosa Simplex. J Invest Dermatol 136:719-721 (2016) PMID:26743602 [KRT5]
* Groves RW et al. A homozygous nonsense mutation within the dystonin gene coding for the coiled-coil domain of the epithelial isoform of BPAG1 underlies a new subtype of  autosomal recessive epidermolysis bullosa simplex. J Invest Dermatol 130:1551-7 (2010) PMID:20164846 [DST]
* McGrath JA et al. Germline Mutation in EXPH5 Implicates the Rab27B Effector Protein Slac2-b in Inherited Skin Fragility. Am J Hum Genet 91:1115-21 (2012) PMID:23176819 [EXPH5]
* Gostynska KB et al. Mutation in exon 1a of PLEC, leading to disruption of plectin isoform 1a, causes autosomal-recessive skin-only epidermolysis bullosa simplex. Hum Mol Genet 24:3155-62 (2015) PMID:25712130 [PLEC1]
* Lin Z et al. Stabilizing mutations of KLHL24 ubiquitin ligase cause loss of keratin 14 and human skin fragility. Nat Genet 48:1508-1516 (2016) PMID:27798626 [KLHL24]
* Karamatic Crew V et al. CD151, the first member of the tetraspanin (TM4) superfamily detected on erythrocytes, is essential for the correct assembly of human basement membranes in kidney and skin. Blood 104:2217-23 (2004) PMID:15265795 [CD151]
